Ceritinib (JAN/USAN/INN)
KEGG drug D10551
Also called: Zykadia (TN)

## Properties
* Formula: C28H36ClN5O3S
* Exact mass: 557.2227
* Mol weight: 558.14

## Efficacy
* Antineoplastic, Anaplastic lymphoma kinase (ALK) inhibitor

## Diseases
* Non-small cell lung cancer (ALK positive)

## Targets
* EML4-ALK [HSA_VAR:238v1]

## Pathways of the targets
* Pathways in cancer (hsa05200)
* Non-small cell lung cancer (hsa05223)

## Networks
* Non-small cell lung cancer (nt06266)

## Metabolism
* Enzyme: CYP3A

## Interactions
* CYP inhibition: CYP3A, CYP2C9

## Class
* Antineoplastic
* DG01918  Tyrosine kinase inhibitor
* DG03136  ALK inhibitor
* Metabolizing enzyme substrate
* DG01633  CYP3A/CYP3A4 substrate
* Metabolizing enzyme inhibitor
* DG01643  CYP2C9 inhibitor
* DG02852  CYP3A/CYP3A4 inhibitor

## Classification
* Anatomical Therapeutic Chemical (ATC) classification > L ANTINEOPLASTIC AND IMMUNOMODULATING AGENTS > L01 ANTINEOPLASTIC AGENTS > L01E PROTEIN KINASE INHIBITORS > L01ED Anaplastic lymphoma kinase (ALK) inhibitors > L01ED02 Ceritinib
* USP drug classification > Antineoplastics > Molecular Target Inhibitors > Multitargeted Kinase Inhibitors, ALK > Ceritinib
* Therapeutic category of drugs in Japan > 4  Agents affecting cellular function > 42  Antineoplastics > 429  Miscellaneous > 4291  Other Antitumors
* Drug groups > Antineoplastic > DG01918  Tyrosine kinase inhibitor > DG03136  ALK inhibitor
* Drug groups > Metabolizing enzyme substrate > DG01633  CYP3A/CYP3A4 substrate
* Drug groups > Metabolizing enzyme inhibitor > DG01643  CYP2C9 inhibitor
* Drug groups > Metabolizing enzyme inhibitor > DG02852  CYP3A/CYP3A4 inhibitor
* Drug classes > Antineoplastic > DG03136  ALK inhibitor
* Target-based classification of drugs > Protein kinases > Receptor tyrosine kinases (RTK) > ALK family > EML4-ALK [HSA_VAR:238v1]
* New drug approvals in the USA [br08319.html] > New molecular entities and new therapeutic biological products
* New drug approvals in Europe [br08329.html] > European public assessment reports (EPAR) authorised medicine
* New drug approvals in Japan [br08318.html] > Drugs with new active ingredients
* New drug approvals in the USA, Europe and Japan [br08328.html] > Approval dates by FDA, EMA and PMDA
* Drug metabolizing enzymes and transporters [br08309.html] > Drug metabolizing enzymes
* Pharmacogenomic biomarkers [br08341.html] > Somatic variations in targeted cancer therapies

## Comment
* Therapeutic category: 4291
* ATC code: L01ED02
* Product: D10551<JP/US>

## Cross-references
* CAS: 1032900-25-6
* PubChem: 254741513
* PDB-CCD: 4MK[PDBj]
